Organism: Streptococcus pneumoniae (strain 70585)

Sub-pathway: L-valine from pyruvate
Step 2 of 4: Ketol-acid reductoisomerase (NADP(+)), gene ilvC (SP70585_0516), UniProt C1C5I0, EC 1.1.1.86
  (2R)-2,3-dihydroxy-3-methylbutanoate + NADP(+) = (2S)-2-acetolactate + NADPH + H(+) [RHEA:22068]
  (2R,3R)-2,3-dihydroxy-3-methylpentanoate + NADP(+) = (S)-2-ethyl-2-hydroxy-3-oxobutanoate + NADPH + H(+) [RHEA:13493]
  Cofactors: Mg(2+)
  Function: Involved in the biosynthesis of branched-chain amino acids (BCAA). Catalyzes an alkyl-migration followed by a ketol-acid reduction of (S)-2-acetolactate (S2AL) to yield (R)-2,3-dihydroxy-isovalerate. In the isomerase reaction, S2AL is rearranged via a Mg-dependent methyl migration to produce 3-hydroxy-3-methyl-2-ketobutyrate (HMKB). In the reductase reaction, this 2-ketoacid undergoes a metal-dependent reduction by NADPH to yield (R)-2,3-dihydroxy-isovalerate.
  Evidence for the pathway: by sequence model
Step 3 of 4: Dihydroxy-acid dehydratase, gene ilvD (SP70585_2252), UniProt C1CAX1, EC 4.2.1.9
  (2R)-2,3-dihydroxy-3-methylbutanoate => 3-methyl-2-oxobutanoate + H2O [RHEA:24809]
  (2R,3R)-2,3-dihydroxy-3-methylpentanoate => (S)-3-methyl-2-oxopentanoate + H2O [RHEA:27694]
  Cofactors: [2Fe-2S] cluster, Mg(2+)
  Evidence for the pathway: by sequence model

Pathway: L-valine biosynthesis (amino-acid biosynthesis) in Streptococcus pneumoniae (strain 70585).
